Pathway figure: Crebanine protects against ovariectomy-induced bone loss by targeting Sirt1 to interfere with NFKB acetylation and ROS activity
Paper: Crebanine protects against ovariectomy-induced bone loss by targeting Sirt1 to interfere with NF-κB acetylation and ROS activity. Haojie Zhang, et al. J Pharm Anal. 2026 Mar;16(3). PMC13054427, F8
Automatic matches of the figure's words to Homo sapiens gene names (unchecked): TRAF6, NOX1, NOX4, CTSK, ACP5, MMP9, NFATC1
Automatic matches of the figure's words to Mus musculus gene names (unchecked): Traf6, Nox1, Nox4, H20, Ctsk, Acp5, Mmp9, ac, Nfatc1

Caption: Proposed molecular mechanisms of crebanine (Cre): Cre attenuated receptor activator of nuclear factor-κB (NF-κB) (RANK) ligand (RANKL)-induced signaling, including reactive oxygen species (ROS), NF-κB, and mitogen-activated protein kinase (MAPK) pathways, by increasing p65 and nuclear factor of activated T cells 1 (NFATc1) deacetylation and reducing IκBα degradation through activating sirtuin 1 (Sirt1). These effects collectively lead to decreased expression of NFATc1 and osteoclast-specific proteins, thus inhibiting osteoclast differentiation and activity. TRAF6: tumor necrosis factor (TNF) receptor-associated factor 6; NOX1: nicotinamide adenine dinucleotide (NAD) phosphate (NADPH) oxidases 1; ERK: extracellular signal-regulated kinase; JNK: c-Jun N-terminal kinase; HO-1: heme oxygenase-1; AC: acetylation; Ctsk: cathepsin K; Acp5: tartrate-resistant acid phosphatase 5; MMP9: matrix metalloproteinase 9
